Organism: Homo sapiens
Source: DEPOD

Protein substrates and sites (5):
- CBL (Cbl proto-oncogene): (in vitro); PMID 17880946
- EGFR (epidermal growth factor receptor): (in vitro); PMID 17880946
- PTK2 (protein tyrosine kinase 2)
- SYK (spleen associated tyrosine kinase): Tyr-525, Tyr-526 RADENyYKAQT; ADENYyKAQTH (in vitro); PMID 20585042
- ZAP70 (zeta chain of T cell receptor associated protein kinase 70): (in vitro); PMID 14738763

Phosphatase: UBASH3B (ubiquitin associated and SH3 domain containing B)
